Haiman2020 - Full Kinase Regulatory Model of Erythrocyte Glycolysis (BioModels MODEL2012150001): genome-scale metabolic model of an unnamed organism
Dynamic model utilizing mass action kinetics to elucidate network-level effects of allosteric regulation in erythrocyte metabolism. The full kinase regulatory model includes the glycolytic pathway, the Rapaport Leubering (R.L.) Shunt, hemoglobin-oxygen binding, and elementary reaction steps to represent the enzymatic mechanisms for Hexokinase (HEX1), Phosphofructokinase (PFK), and Pyruvate Kinase (PYK). The model and its variations are assembled using the MASSpy software through a module-wise building process outlined in Yurkovich et. al (2018). To validate the MASSpy modeling tool, select results presented in Yurkovich et. al (2018) are reproduced. All models associated with the validation example of the MASSpy publication are additionally hosted at (https://github.com/SBRG/MASSpy-publication), including iPython notebooks to construct all model variations presented in the publication.
The MASSpy validation example reproduces models and results from the following publication: Yurkovich JT, Alcantar MA, Haiman ZB, Palsson BO (2018) Network-level allosteric effects are elucidated by detailing how ligand-binding events modulate utilization of catalytic potentials. PLOS Computational Biology 14(8): e1006356. https://doi.org/10.1371/journal.pcbi.1006356

The model has 93 reactions, 80 metabolites and 0 genes. Metabolites by compartment: cytosol 80.

Subsystems (reactions, genes):
- Glycolysis: 66, 0
- PYK enzyme module reactions: 34, 0
- PFK enzyme module reactions: 24, 0
- Reactions with no subsystem: 18, 0
- PYK pep c binding: 10, 0
- PYK adp c binding: 10, 0
- Exchange and demand reactions: 9, 0
- HEX1 enzyme module reactions: 8, 0
- PFK atp c binding: 5, 0
- PFK f6p c binding: 5, 0
- PFK catalyzation: 5, 0
- PYK catalyzation: 5, 0
- PFK amp c activation: 4, 0
- PFK atp c inhibition: 4, 0
- PYK fdp c activation: 4, 0
- PYK atp c inhibition: 4, 0
- HEX1 product inhibition: 2, 0
- HEX1 glc, D c binding: 2, 0
- HEX1 atp c binding: 2, 0
- HEX1 competitive inhibition: 1, 0
- HEX1 catalyzation: 1, 0
- PFK rt transition: 1, 0
- PYK rt transition: 1, 0